Candidate Homo sapiens genes, from OCR of the figure and alias matching: CDKN2A, MAPK12, MAPK11, MAPK13, MAPK14

Caption: Potential tumor-suppressive functions of p16. In the canonical pathway, p16 mediates cell cycle arrest as part of the DNA damage response pathway, allowing time for DNA repair enzymes to correct potentially oncogenic mutations or avoiding transformation by inducing senescence. Loss of p16 leads to increased ROS levels (direct or indirect effect, indicated by dashed/solid line) and oxidative DNA damage, which in p16-deficient cells with impaired capacity for cell cycle arrest and senescence, may result in increased accumulation of mutations promoting oncogenesis. Melanocytes are particularly susceptible to oxidative stress (), perhaps explaining why loss of p16 predisposes to melanoma rather than other cancers.
Paper: The p16INK4A tumor suppressor regulates cellular oxidative stress. Noah C. Jenkins, et al. Oncogene. 2011 Jan 20;30(3):265-274. PMC3003740, F6
Pathway figure: Potential tumor-suppressive functions of p16
